MNXR131594: acetyl-CoA C-acyltransferase

Reaction: 3-oxooctanoyl-CoA (MNXM1093448) + acetyl-CoA (MNXM1104266) = 3-oxodecanoyl-CoA (MNXM1104685) + CoA (MNXM727276)
Not balanced or not checked.
Compounds:
- 3-oxooctanoyl-CoA (MNXM1093448; chebi:62619), C29H44N7O18P3S, charge -4, SMILES CCCCCC(=O)CC(=O)SCCNC(=O)CCNC(=O)[C@H](O)C(C)(C)COP(=O)([O-])OP(=O)([O-])OC[C@H]1O[C@@H](N2C=NC3=C2N=CN=C3N)[C@H](O)[C@@H]1OP(=O)([O-])[O-]
- acetyl-CoA (MNXM1104266; chebi:57288), C23H34N7O17P3S, charge -4, SMILES CC(=O)SCCNC(=O)CCNC(=O)[C@H](O)C(C)(C)COP(=O)([O-])OP(=O)([O-])OC[C@H]1O[C@@H](N2C=NC3=C2N=CN=C3N)[C@H](O)[C@@H]1OP(=O)([O-])[O-]
- 3-oxodecanoyl-CoA (MNXM1104685; chebi:62548), C31H48N7O18P3S, charge -4, SMILES CCCCCCCC(=O)CC(=O)SCCNC(=O)CCNC(=O)[C@H](O)C(C)(C)COP(=O)([O-])OP(=O)([O-])OC[C@H]1O[C@@H](N2C=NC3=C2N=CN=C3N)[C@H](O)[C@@H]1OP(=O)([O-])[O-]
- CoA (MNXM727276; chebi:57287), C21H32N7O16P3S, charge -4, SMILES CC(C)(COP(=O)([O-])OP(=O)([O-])OC[C@H]1O[C@@H](N2C=NC3=C2N=CN=C3N)[C@H](O)[C@@H]1OP(=O)([O-])[O-])[C@@H](O)C(=O)NCCC(=O)NCCS
EC numbers: 2.3.1.16 (acetyl-CoA C-acyltransferase)

The same reaction in each source database:
- SABIO-RK 12916: Coenzyme A + 3-Ketodecanoyl-CoA = Acetyl-CoA + 3-Oxooctanoyl-CoA
